Glutamate 5 Phosphate (cpd29992) in ModelSEED biochemistry

Formed in:
- ATP + L-Glutamate <=> ADP + Glutamate 5 Phosphate (rxn33944, EC 2.7.2.11)
Consumed in:
- NADPH + H+ + Glutamate 5 Phosphate <=> H2O + NADP + Phosphate + 1-Pyrroline-5-carboxylate (rxn33945, EC 1.2.1.41)